PAIP2 (poly(A) binding protein interacting protein 2)
Signalling relations curated in SPIKE. Organism: Homo sapiens.

Downstream: PAIP2 inhibits (-) PER1 by mrna stability [Alvarez-Saavedra 2011, PMID 21118894]
Downstream: PAIP2 inhibits (-) PER2 by mrna stability [Alvarez-Saavedra 2011, PMID 21118894]
Interacts with: UBR5 [PMID 16601676]; PABPC1 (IP) [PMID 16601676]